Apoptosis pathway
COVID-19 Disease Map. Organism: Homo sapiens.

1. Vidisha Singh, GenHotel Laboratory, University of Evry-Paris Saclay, Évry, France 
 
 2. Anna Niarakis, University of Évry Val d'Essonne, Évry, France 
 
 3. Sara Sadat Aghamiri, Institut de Recherche Saint Louis, Paris, France 
 
 Apoptosis pathway for Covid-19 maps project is constructed by using the review paper of Fung&Liu,2019,Annu rev micro (PMID=31226023). KEGG pathway database is used to add reactions between the elements. Map is constructed in the form of a cell including plasma membrane, cytoplasm in addition to extracellular space. Ligands are present in the extracellular space which interacts with receptors in the plasma membrane to initiate signaling cascade in the cytoplasm. All the map elements are named according to HGNC naming scheme. All map reactions are annotated with PubMed Ids, KEGG pathway Ids using MIRIAM add relation'bqbiol:isDescribedby'. MESH Id is provided for the phenotype 'Apoptosis'.

Interactions:
- FASLG [extracellular space] + FAS [cell membrane] => FAS/FASL (FASLG:FAS) [cell membrane] (association; PMID 31226023)
- FADD [cell] => FADD {active} [cell] (catalysed by FAS/FASL (FASLG:FAS) [cell membrane]; PMID 31226023)
- FADD {active} [cell] + TRADD [cell] => FADD:TRADD [cell] (association; catalysed by TNFRSF1A:TNF [cell membrane])
- CASP8 [cell] => CASP8 {active} [cell] (catalysed by FADD {active} [cell], FADD:TRADD [cell], Orf3a [cell]; PMID 31226023, 32555321)
- BID [cell] => BID {tBID} [cell] (catalysed by CASP8 {active} [cell]; PMID 31226023)
- CASP7 [cell] => CASP7 {active} [cell] (catalysed by CASP9 {active} [cell], CASP8 {active} [cell]; PMID 31226023)
- CASP3 [cell] => CASP3 {active} [cell] (catalysed by CASP8 {active} [cell], CASP9 {active} [cell]; PMID 31226023)
- BID {tBID} [cell] => BID {tBID} [mitochondrion] (transport)
- BAX [mitochondrion] => BAX {active} [mitochondrion] (catalysed by BBC3:BAD:BCL2L11 {active} [cell], BID {tBID} [mitochondrion]; inhibited by BCL2:MCL1:BCL2L1 {active} [cell]; PMID 31226023)
- CYCS [mitochondrion] => CYCS [cell] (transport; catalysed by MAPK14 {active} [cell], BAX {active} [mitochondrion]; PMID 31226023)
- CYCS [cell] + APAF1 [cell] + CASP9 {pro} [cell] => Apoptosome (CYCS:APAF1:CASP9 {pro}) [cell] (inhibited by AKT1 {active} [cell]; PMID 31226023)
- CASP9 [cell] => CASP9 {active} [cell] (catalysed by Apoptosome (CYCS:APAF1:CASP9 {pro}) [cell]; inhibited by AKT1 {active} [cell]; PMID 31226023)
- CASP7 {active} [cell] stimulates Apoptosis [cell] (PMID 31226023)
- CASP3 {active} [cell] stimulates Apoptosis [cell] (PMID 31226023)
- TNFRSF1A [cell membrane] + TNF [extracellular space] => TNFRSF1A:TNF [cell membrane] (association; PMID 31226023)
- BCL2:BCL2L1:MCL1 [cell] => BCL2:MCL1:BCL2L1 {active} [cell] (inhibited by Orf7a [cell], BAD {active} [cell]; possibly inhibited by E [cell]; PMID 15694340, 17428862)
- BBC3:BAD:BCL2L11 [cell] => BBC3:BAD:BCL2L11 {active} [cell] (possibly inhibited by BCL2:MCL1:BCL2L1 {active} [cell]; PMID 31226023)
- BAD [cell] => BAD {active} [cell] (inhibited by AKT1 {active} [cell]; PMID 15694340)
- AKT1 [cell] => AKT1 {active} [cell] (inhibited by M [cell]; PMID 31226023)
- MAPK14 [cell] => MAPK14 {active} [cell] (catalysed by Orf3a [mitochondrion]; PMID 31226023)
- S [cell] stimulates Apoptosis [cell] (PMID 31226023)
- Orf6 [cell] stimulates Apoptosis [cell] (PMID 31226023)
- Orf3b [cell] stimulates Apoptosis [cell] (PMID 31226023)
- Orf8a [cell] stimulates Apoptosis [cell] (PMID 31226023)
- N [cell] stimulates Apoptosis [cell] (PMID 31226023)
- Orf9b [cell] stimulates Apoptosis [cell] (PMID 31226023)

Genes: TNFRSF1A, TNF, BCL2, BCL2L1, MCL1, FASLG, FAS, BBC3, BAD, BCL2L11, CYCS, APAF1, CASP9, FADD, TRADD, CASP8, CASP3, BID, AKT1, BAX, CASP7, MAPK14

Outcomes and processes: Apoptosis